MNXR192616: UDPgalactose:N-acetyl-D-galactosaminyl-(N-acetylneuraminyl)-D-galactosyl-D-glucosyl-N-acylsphingosine beta-1,3-D-galactosyltransferase

Reaction: UDP (MNXM1102128) + D-Galactosyl-N-acetyl-D-galactosaminyl-(N-acetylneuraminyl)-D-galactosyl-D-glucosylceramide (MNXM1105923) = N-Acetyl-D-galactosaminyl-(N-acetylneuraminyl)-D-galactosyl-D-glucosylceramide (MNXM1103863) + UDP-alpha-D-galactose (MNXM1104754)
Not balanced or not checked.
Compounds:
- UDP (MNXM1102128; chebi:58223), C9H11N2O12P2, charge -3, SMILES O=C1C=CN([C@@H]2O[C@H](COP(=O)([O-])OP(=O)([O-])[O-])[C@@H](O)[C@H]2O)C(=O)N1
- D-Galactosyl-N-acetyl-D-galactosaminyl-(N-acetylneuraminyl)-D-galactosyl-D-glucosylceramide (MNXM1105923; keggC:C04911), C56H96N3O31*, charge 0, SMILES [*]C(=O)N[C@@H](CO[C@@H]1O[C@H](CO)[C@@H](O[C@@H]2O[C@H](CO)[C@H](O[C@@H]3O[C@H](CO)[C@H](O)[C@H](O[C@@H]4O[C@H](CO)[C@H](O)[C@H](O)[C@H]4O)[C@H]3NC(C)=O)[C@H](O[C@]3(C(=O)O)C[C@H](O)[C@@H](NC(C)=O)[C@H]([C@H](O)[C@H](O)CO)O3)[C@H]2O)[C@H](O)[C@H]1O)[C@H](O)/C=C/CCCCCCCCCCCCC
- N-Acetyl-D-galactosaminyl-(N-acetylneuraminyl)-D-galactosyl-D-glucosylceramide (MNXM1103863; keggC:C04884), C50H86N3O26*, charge 0, SMILES [*]C(=O)N[C@@H](CO[C@@H]1O[C@H](CO)[C@@H](O[C@@H]2O[C@H](CO)[C@H](O[C@@H]3O[C@H](CO)[C@H](O)[C@H](O)[C@H]3NC(C)=O)[C@H](O[C@]3(C(=O)O)C[C@H](O)[C@@H](NC(C)=O)[C@H]([C@H](O)[C@H](O)CO)O3)[C@H]2O)[C@H](O)[C@H]1O)[C@H](O)/C=C/CCCCCCCCCCCCC
- UDP-alpha-D-galactose (MNXM1104754; chebi:66914), C15H22N2O17P2, charge -2, SMILES O=C1C=CN([C@@H]2O[C@H](COP(=O)([O-])OP(=O)([O-])O[C@H]3O[C@H](CO)[C@H](O)[C@H](O)[C@H]3O)[C@@H](O)[C@H]2O)C(=O)N1
EC numbers: 2.4.1.62 (ganglioside galactosyltransferase)

The same reaction in each source database:
- KEGG R04631 (UDPgalactose:N-acetyl-D-galactosaminyl-(N-acetylneuraminyl)-D-galactosyl-D-glucosyl-N-acylsphingosine beta-1,3-D-galactosyltransferase): UDP-alpha-D-galactose + N-Acetyl-D-galactosaminyl-(N-acetylneuraminyl)-D-galactosyl-D-glucosylceramide <=> UDP + D-Galactosyl-N-acetyl-D-galactosaminyl-(N-acetylneuraminyl)-D-galactosyl-D-glucosylceramide
